Citramalate pathway and the Threonine pathway
Protein engineering for metabolic engineering: current and next-generation tools. Ryan J. Marcheschi, et al. Biotechnol J. ;8(5):545-555. PMC4134947, F3

Mutant proteins are indicated with asterisks and are circled. The citramalate pathway (upper left) and the Threonine pathway (center left) both produce the metabolic intermediate 2-ketobutyrate, which can be converted into L-homoalanine by a mutant GDH (GDH*, model based on PDB: 1BGV) []). 2-ketobutyrate can also be converted into alcohols (pathways on lower left) by action of LeuA, LeuCD, LeuB, KIVD, and ADH. A mutant LeuA (LeuA*, model based on PDB: 1SR9 []) is required for recursive "+1" chain elongation of ketoacid substrates, and a mutant KIVD (KIVD*) is required to produce 5-8 carbon alcohols. Isobutanol and branched-chain acids (pathways on right) are made by co-opting the valine and leucine biosynthesis pathways. For production of isobutanol, a mutant IlvC (IlvC*, model based on PDB: 1YRL []) was engineered to use NADH instead of NADPH. For branched-chain acid production, KIVD, IPDC, and an ALDH were engineered.

Automatic matches of the figure's words to Homo sapiens gene names (unchecked): ADH1A, IGFALS, ADH1B, ALDH1A3, ALDH3B1, ALDH9A1, ADH1C, ALDH1A1, ALDH2, ALDH1A2, ADH7, ALDH3A1, ADH4, ADH5, ADH6, ALDH5A1, ADHFE1, H6PD, PDC, ALDH7A1, ALDH3A2
